# TIAM2
Organism: Homo sapiens
Identifier: Q8IVF5
Protein name: Rho guanine nucleotide exchange factor TIAM2

Regulation collected from pathway and interaction resources:
1. Signalling regulators without a cited paper, each activates TIAM2: CDC42 [Wang]
2. AR (Androgen receptor) regulates transcription of TIAM2 [HTRIdb; PMID 20610535]
3. E2F4 (Transcription factor E2F4) regulates transcription of TIAM2 [HTRIdb; PMID 17531812]
4. FOXP3 (Forkhead box protein P3) regulates transcription of TIAM2 [HTRIdb; PMID 20554955]
5. Binding partners, no direction known: PARD3 [HPRD, Wang; PMID 15723051]

Intercellular roles and location: intracellular